Type: protein
Organism: Homo sapiens

Targets:
- [this protein] increases the expression of Polycomb repressive complex 2 (complex). PMID 17158804
- [this protein] down-regulates the activity of NOTCH (protein family) by binding. PMID 12913000
- [this protein] down-regulates the activity of NOTCH1 by binding. PMID 12913000
- [this protein] is a component of INO80 complex (complex). PMID 25016522
- [this protein] is a component of SUZ12/EZH2/[this protein] (complex). PMID 20887952
- [this protein] increases the expression of ATP2C1 by transcriptional regulation (indirect). PMID 15955096
- [this protein] increases the expression of ATP6V1A by transcriptional regulation. PMID 28592880
- [this protein] increases the expression of COX7C by transcriptional regulation (indirect). PMID 9092564
- [this protein] increases the expression of FCER1A by transcriptional regulation (indirect). PMID 11971001
- [this protein] increases the expression of GDAP1 by transcriptional regulation (indirect). PMID 19720140
- [this protein] increases the expression of HSD3B2 by transcriptional regulation (indirect). PMID 15291746
- [this protein] increases the expression of HSPA5 by transcriptional regulation (indirect). PMID 15899857
- [this protein] increases the expression of MTFP1 by transcriptional regulation. PMID 41663153
- [this protein] increases the expression of SURF1 by transcriptional regulation (indirect). PMID 10858544
- [this protein] represses the expression of ACTC1 by transcriptional regulation (indirect). PMID 9171244
- [this protein] represses the expression of HOXB13 by transcriptional regulation (indirect). PMID 19013255
- [this protein] represses the expression of MYC by transcriptional regulation. PMID 8266081
- [this protein] represses the expression of POSTN by transcriptional regulation (indirect). PMID 21839814
- [this protein] represses the expression of TNFRSF10B by transcriptional regulation. PMID 34589486

Regulator: YY1
Identifier: P25490
Protein name: Transcriptional repressor protein YY1